RHEA:88551: (2E)-N-(decanoyl)-2-dehydrotyrosine + ATP = (E)-nonyltyrazolone + AMP + diphosphate

Left side:
- (2E)-N-(decanoyl)-2-dehydrotyrosine [(2E)-N-(decanoyl)-2-dehydrotyrosine(1-)]: CHEBI:747709; formula C19H26NO4, charge -1
- ATP [ATP(4−)]: CHEBI:30616; formula C10H12N5O13P3, charge -4; SMILES Nc1ncnc2c1ncn2[C@@H]1O[C@H](COP(=O)([O-])OP(=O)([O-])OP(=O)([O-])[O-])[C@@H](O)[C@H]1O
Right side:
- (E)-nonyltyrazolone: CHEBI:747664; formula C19H25NO3, charge 0
- AMP [adenosine 5'-monophosphate(2−)]: CHEBI:456215; formula C10H12N5O7P, charge -2; SMILES Nc1ncnc2c1ncn2[C@@H]1O[C@H](COP(=O)([O-])[O-])[C@@H](O)[C@H]1O
- diphosphate [diphosphate(3−)]: CHEBI:33019; formula HO7P2, charge -3; SMILES O=P([O-])([O-])OP(=O)([O-])O
Status: approved, chemically balanced.
Cross-references: MetaCyc RXN-25839
Specific form of: a (2E)-N-acyl-2-dehydrotyrosine + ATP = an (E)-alkyltyrazolone + AMP + diphosphate (RHEA:88263)

Literature: PMID:34099916
